Relations of Homo sapiens GFPT1 in PathBank, through Pathway Commons
These relations were computed from reaction records, so a cited paper may support only one of the underlying steps.

GFPT1 catalyses a step that follows the step catalysed by ASNS; FBP1 [PMID 1460020, 8387495, 9382095, 9678974, 10198162, 11842094 and 1 more]; MPI [PMID 1460020, 10198162, 11842094]; PFKFB1 [PMID 1460020, 7574501, 8119488, 10198162, 10329961, 11029283 and 8 more]; SLC1A5 [PMID 1460020, 8702519, 10198162, 10698697, 11842094, 14530974 and 1 more].
GFPT1 catalyses a step that precedes the step catalysed by ASNS; EPRS1 [PMID 1460020, 8188258, 10198162, 11842094, 21310273]; FPGS [PMID 1409616, 1460020, 8662720, 10198162, 10777604, 11842094 and 1 more]; FTCD; GOT1 [PMID 1460020, 2225456, 3346220, 6930651, 7113743, 7460273 and 4 more]; TAT.